# galanin(1-15)
Type: peptide

Targets:
GAL1 receptor [Galr1] (agonist; pKi 7.9-8.5; rat; PMID 9305929, 8750821)
GAL1 receptor [GALR1] (agonist; pIC50 8.8; human; PMID 9685625)
GAL2 receptor [GALR2] (agonist; pEC50 9.1; human; PMID 9685625)
GAL2 receptor [Galr2] (agonist; pKi 9.2; rat; PMID 9305929)
GAL2 receptor [GALR2] (agonist; pKi 8.5; human; PMID 9480833)
GAL2 receptor [Galr2] (agonist; pIC50 8.1; rat; PMID 9427506)
GAL2 receptor [Galr2] (agonist; pEC50 7.2; rat; PMID 9305929)
GAL2 receptor [GALR2] (agonist; pIC50 8.6; human; PMID 9685625)